An enzyme class
Reactions measured:
- H2O + Sucrose <-> D-Glucose + D-Fructose
- H2O + Sucrose <-> alpha-D-Glucose + beta-D-Fructose
- H2O + Raffinose <-> D-Fructose + Melibiose
- H2O + Stachyose <-> D-Fructose + D-Gal alpha 1->6D-Gal alpha 1->6D-Glucose
- H2O + Sucrose 6-phosphate <-> alpha-D-Glucose 6-phosphate + beta-D-Fructose
- H2O + Sucrose 6-phosphate <-> D-Glucose 6-phosphate + D-Fructose
- H2O + Stachyose <-> Raffinose + D-Galactose
- H2O + 1-Kestose <-> Sucrose + D-Fructose

EC 3.2.1.26, beta-fructofuranosidase (SABIO-RK enzyme)
Other names: beta-D-fructofuranoside fructohydrolase; invertase; saccharase; glucosucrase; beta-h-fructosidase; beta-fructosidase; invertin; sucrase; maxinvert L 1000; fructosylinvertase; alkaline invertase; acid invertase
Class: Hydrolases > Glycosidases > Hydrolysing O-glycosyl compounds